TRNA modification in Janthinobacterium sp. (strain Marseille) (Minibacterium massiliensis)

Class: tRNA modification

Member: tRNA-cytidine(32) 2-sulfurtransferase, gene ttcA (mma_3438), UniProt A6T3N1, EC 2.8.1.-
  cytidine(32) in tRNA + S-sulfanyl-L-cysteinyl-[cysteine desulfurase] + AH2 + ATP => 2-thiocytidine(32) in tRNA + L-cysteinyl-[cysteine desulfurase] + A + AMP + diphosphate + H(+) [RHEA:57048]
  Cofactors: Mg(2+), [4Fe-4S] cluster
  Location: Cytoplasm
  Evidence for the pathway: by sequence model
